LILRB2
Organism: Homo sapiens
Protein name: Leukocyte immunoglobulin-like receptor subfamily B member 2

Ligands in cell-cell communication lists:
1. HLA-G (HLA class I histocompatibility antigen, alpha chain G): listed by CellChatDB (via LIANA), CellChatDB v2, CellPhoneDB (via LIANA), CellPhoneDB v5, CellTalkDB, Cellinker (via LIANA), ConnectomeDB2025, ICELLNET (via LIANA), ICELLNET v2, LIANA consensus, LRdb, NicheNet v2, OmniPath ligrecextra, Ramilowski 2015, connectomeDB2020, iTALK; MHC-I signalling; cell-cell contact; Signaling by HLA; ligand-receptor; HLA recognition; plasma membrane ligand; literature supported; PMID 28484462, 17056715, 12853576, 15670976, 9531263, 10190906, 15718280, 21559424, 24899623, 16455647, 24018270
2. CD1D (Antigen-presenting glycoprotein CD1d): listed by CellPhoneDB (via LIANA), CellPhoneDB v5, Cellinker (via LIANA), ConnectomeDB2025, ICELLNET v2, LIANA consensus, LRdb, NicheNet v2, OmniPath ligrecextra, connectomeDB2020; ligand-receptor; HLA recognition; plasma membrane ligand; PMID 19124746
3. HLA-A (HLA class I histocompatibility antigen, A alpha chain): listed by CellTalkDB, Cellinker (via LIANA), ConnectomeDB2025, LIANA consensus, LRdb, NicheNet v2, OmniPath ligrecextra, Ramilowski 2015, connectomeDB2020, iTALK; plasma membrane ligand; literature supported; PMID 12853576, 9531263, 21270408, 21559424, 27649529, 19124746, 24018270
4. HLA-B (HLA class I histocompatibility antigen, B alpha chain): listed by CellTalkDB, Cellinker (via LIANA), ConnectomeDB2025, LIANA consensus, LRdb, NicheNet v2, OmniPath ligrecextra, Ramilowski 2015, connectomeDB2020, iTALK; plasma membrane ligand; literature supported; PMID 12853576, 9531263, 21270408, 27649529, 24018270
5. HLA-C (HLA class I histocompatibility antigen, C alpha chain): listed by CellTalkDB, ConnectomeDB2025, ICELLNET v2, LIANA consensus, LRdb, NicheNet v2, OmniPath ligrecextra, Ramilowski 2015, connectomeDB2020, iTALK; plasma membrane ligand; literature supported; PMID 12853576, 21270408, 17056715, 24018270
6. HLA-F (HLA class I histocompatibility antigen, alpha chain F): listed by CellPhoneDB (via LIANA), CellPhoneDB v5, ConnectomeDB2025, ICELLNET v2, LIANA consensus, LRdb, NicheNet v2, OmniPath ligrecextra, connectomeDB2020; Signaling by HLA; ligand-receptor; HLA recognition; plasma membrane ligand; PMID 11169396, 24018270
7. ANGPTL2 (Angiopoietin-related protein 2): listed by CellTalkDB, Cellinker (via LIANA), ConnectomeDB2025, LIANA consensus, NicheNet v2, connectomeDB2020; secreted ligand; PMID 24899623, 26056041, 22660330
8. B2M (Beta-2-microglobulin): listed by CellTalkDB, LRdb, OmniPath ligrecextra, Ramilowski 2015, iTALK; putative; PMID 32196115, 17056715
9. ANGPTL1 (Angiopoietin-related protein 1): listed by Cellinker (via LIANA), ConnectomeDB2025, LIANA consensus, NicheNet v2; PMID 22660330
10. ANGPTL7 (Angiopoietin-related protein 7): listed by Cellinker (via LIANA), ConnectomeDB2025, LIANA consensus, NicheNet v2; PMID 22660330
11. SEMA4A (Semaphorin-4A): listed by ConnectomeDB2025, ICELLNET v2, LIANA consensus, connectomeDB2020; HLA recognition; plasma membrane ligand; PMID 29467366
12. FSTL5 (Follistatin-related protein 5): listed by Cellinker (via LIANA), LIANA consensus, NicheNet v2
13. IL23A (Interleukin-23 subunit alpha): listed by Cellinker (via LIANA), LIANA consensus, NicheNet v2
14. INS (Insulin): listed by CellPhoneDB (via LIANA), CellTalkDB, LIANA consensus; PMID 32103204
15. BTNL8 (Butyrophilin-like protein 8): listed by Cellinker (via LIANA), NicheNet v2
16. ANGPTL5 (Angiopoietin-related protein 5): listed by ConnectomeDB2025; PMID 22660330
17. FCGRT (IgG receptor FcRn large subunit p51): listed by Cellinker (via LIANA)
18. KIR2DS4 (Killer cell immunoglobulin-like receptor 2DS4): listed by Cellinker (via LIANA)
19. MOG (Myelin-oligodendrocyte glycoprotein): listed by Cellinker (via LIANA)
20. PILRA (Paired immunoglobulin-like type 2 receptor alpha): listed by Cellinker (via LIANA)
21. TNFRSF13C (Tumor necrosis factor receptor superfamily member 13C): listed by Cellinker (via LIANA)